Reaction: 2 a reduced ferredoxin [iron-sulfur] cluster + 2 H(+) + androsta-1,4-diene-3,17-dione + O2 = 2 an oxidized ferredoxin [iron-sulfur] cluster + 9alpha-hydroxyandrosta-1,4-diene-3,17-dione + H2O
Mass and charge balanced.

The same reaction in each source database:
- KEGG: Androsta-1,4-diene-3,17-dione + 2 Reduced ferredoxin + 2 H+ + Oxygen <=> 9alpha-Hydroxyandrosta-1,4-diene-3,17-dione + 2 Oxidized ferredoxin + H2O
- MetaCyc: androsta-1,4-diene-3,17-dione + dioxygen + 2 a reduced ferredoxin [iron-sulfur] cluster + 2 H+ => 9alpha-hydroxyandrosta-1,4-diene-3,17-dione + 2 an oxidized ferredoxin [iron-sulfur] cluster + H2O

Names: androsta-1,4-diene-3,17-dione,[reduced ferredoxin]:oxygen oxidoreductase (9alpha-hydroxylating); 3-ketosteroid 9alpha-monooxygenase
EC numbers: 1.14.15.30 (3-ketosteroid 9alpha-monooxygenase)
Source identifiers: KEGG R09860, MetaCyc RXN-12691
MetaNetX MNXR113261
